Ghrl (MGI:MGI:1930008)
Organism: Mus musculus
Type: Gene Ontology causal activity model

Annotated activities:
- Ghrl has hormone activity [author statement supported by traceable reference: PMID 10930375]
- Ghrl acts causally upstream of or within dendrite development [sequence orthology: GO_REF:0000008]
- Ghrl acts causally upstream of or within not positive regulation of appetite [mutant phenotype: PMID 15148384]
- Ghrl acts causally upstream of or within negative regulation of locomotion [mutant phenotype: PMID 16322795]
- Ghrl acts causally upstream of or within dendrite development (occurs in CNS neuron (sensu Vertebrata); occurs in hippocampus CA1) [mutant phenotype: PMID 16491079]
- Ghrl acts causally upstream of or within positive regulation of synapse assembly [mutant phenotype, sequence orthology: GO_REF:0000008, PMID 16491079]
- Ghrl acts causally upstream of or within excitatory postsynaptic potential (occurs in hippocampus CA1; occurs in CNS neuron (sensu Vertebrata)) [mutant phenotype: PMID 16491079]
- Ghrl acts causally upstream of or within positive regulation of appetite [direct assay: PMID 15070777]
- Ghrl acts causally upstream of or within negative regulation of insulin secretion [mutant phenotype: PMID 17130496]
- PR:000044486 acts causally upstream of or within energy homeostasis [direct assay: PMID 15591499]
- Ghrl acts causally upstream of or within visual learning [sequence orthology: GO_REF:0000008]
Other statements:
- Ghrl (located in cytoplasm) [direct assay: PMID 10930375]
- Ghrl (located in extracellular region) [direct assay: PMID 10930375]